Bsnd (MGI:MGI:2153465)
Organism: Mus musculus
Type: Gene Ontology causal activity model

Annotated activities:
- Bsnd acts causally upstream of or within intracellular monoatomic ion homeostasis [PMID 11687798]
Other statements:
- Bsnd (located in membrane) [PMID 11687798]